Ubiquitin accumulation promotes interferonopathies
Interferons in human inborn errors of disease. Laurel Stine, et al. mBio. 2025 Aug;16(8). PMC12345149, F3

Ubiquitin accumulation promotes interferonopathies. Schematic representation of inborn error mutations that perturb ubiquitin and ubiquitin-like signaling molecules. (A) PSMB mutations disrupt the normal function of the proteasome. In the absence of a functioning proteasome, ubiquitinated proteins accumulate in the cell and promote proteotoxic stress and release of danger signals, which can trigger the activation of nucleic acid sensors and induction of an IFN response. (B) OTULIN counters LUBAC auto-ubiquitination, reduces LUBAC levels, and impairs the recruitment of LUBAC into complex I downstream of TNFR1. Impaired TNF-induced NFkB activation in OTULIN-deficient mice led to an increase in necroptosis, apoptosis, and embryonic lethality. Furthermore, in the absence of OTULIN, Caspase 8, and RIPK3, RIPK1 induced a robust type I IFN and ISG signature. (C) IFNAR activation stimulates the expression of USP18 and ISG15 as a negative feedback loop to limit IFNAR signaling. USP18/ISG15 deficiency promotes constitutive sustained activation of the IFNAR signaling pathway via enhanced interaction of JAK1 with STAT1 and promotes constitutive ISG expression

Possible Homo sapiens genes, matched automatically to the figure's text: SHARPIN, OTULIN, USP18, ISG15, IFNAR2, TRADD, TRAF2, CAPS, JAK1, TYK2, STAT1, STAT2, RIPK3, IRF9
